Automatic matches of the figure's words to Homo sapiens gene names (unchecked): IGF1, BMP2, SMAD5, SMAD1, PTEN, MTOR, CTNNB1, RUNX2

Caption: Schematic illustration of osteoblastic differentiation-related molecular mechanism under combined cytokine treatment. BMP-2 activates Runx2 through p38 MAPK and SMAD1/5 signaling. IGF-1 triggers two interactive pathways: one is the Ras/Raf/MEK/ERK pathway, which inhibits Runx2 by inhibiting SMAD1/5; the other is the PI3K/PTEN/Akt/mTOR pathway, which activates osterix and β-catenin. Runx2 is essential for early stage of BMSC differentiation, while osterix and β-catenin plays a vital role in proliferation and later stage of bone cell differentiation
Paper: A systems biology approach to studying the molecular mechanisms of osteoblastic differentiation under cytokine combination treatment. Hua Tan, et al. NPJ Regen Med. 2017;2:5. PMC5677954, F6
Pathway figure: Osteoblastic differentiation-related molecular mechanism under combined cytokine treatment
